six3a (ZFIN:ZDB-GENE-990415-127)
GO-CAM causal activity model. Organism: Danio rerio.

Annotated activities:
- six3a acts causally upstream of or within optic nerve morphogenesis [PMID 26822689]
- six3a acts causally upstream of or within optic nerve development [PMID 26822689]
- six3a acts causally upstream of or within brain development [PMID 16226737]